Ligand: Pyruvaldehyde
Organism: Mus musculus

Receptors in cell-cell communication lists:
Trpa1 (Transient receptor potential cation channel subfamily A member 1): listed by MEBOCOST; metabolite receptor; channel